Reaction: 2 H(+) (MNXM1) + (-)-vetispiradiene (MNXM730757) + 2 O2 (MNXM735438) + 2 NADPH (MNXM738702) = 2 NADP(+) (MNXM5) + solavetivone (MNXM733475) + 3 H2O (WATER)
Mass and charge balanced.
Compounds:
- H(+) (MNXM1; mnx:PROTON), H, charge 1, SMILES [H+]
- (-)-vetispiradiene (MNXM730757; metacycM:CPD-4703), C15H24, charge 0, SMILES C=C(C)[C@H]1CC[C@]2(C1)C(C)=CCC[C@H]2C
- O2 (MNXM735438; chebi:15379), O2, charge 0, SMILES O=O
- NADPH (MNXM738702; chebi:57783), C21H26N7O17P3, charge -4, SMILES NC(=O)C1=CN([C@@H]2O[C@H](COP(=O)([O-])OP(=O)([O-])OC[C@H]3O[C@@H](N4C=NC5=C4N=CN=C5N)[C@H](OP(=O)([O-])[O-])[C@@H]3O)[C@@H](O)[C@H]2O)C=CC1
- NADP(+) (MNXM5; chebi:58349), C21H25N7O17P3, charge -3, SMILES NC(=O)C1=CC=C[N+]([C@@H]2O[C@H](COP(=O)([O-])OP(=O)([O-])OC[C@H]3O[C@@H](N4C=NC5=C4N=CN=C5N)[C@H](OP(=O)([O-])[O-])[C@@H]3O)[C@@H](O)[C@H]2O)=C1
- solavetivone (MNXM733475; chebi:9192), C15H22O, charge 0, SMILES C=C(C)[C@@H]1CC[C@@]2(C1)C(C)=CC(=O)C[C@H]2C
- H2O (WATER; mnx:WATER), H2O, charge 0, SMILES [H]O[H]

The same reaction in each source database:
- ModelSEED: 2 NADPH + 2 O2 + 2 H+ + Vetispiradiene = 3 H2O + 2 NADP + Solavetivone

Names: RXN-13397.c
EC numbers: 1.14.13.121 (Transferred entry: 1.14.14.151)
Source identifiers: ModelSEED rxn23644
MetaNetX MNXR176682
